Relations of Homo sapiens CRH in Comparative Toxicogenomics Database, through Pathway Commons
Pathway Commons computed the links between genes from records about chemicals. Many just mean that two genes share a chemical or a treatment in the cited papers.

CRH catalyses a step that precedes the step catalysed by ABCB1 [PMID 2831029, 8888355, 20570051, 22464980]; AGT [PMID 2831029, 8888355, 17170093, 20570051, 22100847, 28235592]; AKR1C2 [PMID 11158055, 17170093]; AKR1C3 [PMID 17170093, 19010312, 20036328, 25463305]; AKR1C4 [PMID 11158055, 17170093]; AKR1D1 [PMID 17170093, 18624455]; CGA [PMID 17170093, 18401014, 19228890, 19603415, 20610540, 20702571 and 5 more]; CGB3 [PMID 19541795, 20702571]; CGB5 [PMID 19541795, 20702571]; CGB8 [PMID 19541795, 20702571]; CXCL8 [PMID 15780010, 17170093]; FSHB [PMID 15967414, 16837613, 17170093, 17954979, 19228890, 20660033 and 2 more]; IFNB1 [PMID 2831029, 8888355, 20570051, 23507702]; IGF2 [PMID 2831029, 8888355, 20570051, 23507702]; INHBA [PMID 17170093, 20660033]; LHB [PMID 15525572, 15967414, 16303614, 16522735, 17170093, 17379658 and 10 more]; NPPA [PMID 2434734, 2831029, 2931268, 8888355, 20570051]; POMC [PMID 1321309, 2831029, 8888355, 11082157, 15019247, 20570051 and 2 more]; SRD5A1 [PMID 17170093, 23183084, 25463305]; TGFB1 [PMID 17170093, 18635743].
CRH changes the state of ABCG5 [PMID 17055487, 17170093]; ABCG8 [PMID 17055487, 17170093]; AHR [PMID 10478797, 17170093]; AR [PMID 2831029, 8888355, 11956172, 12676605, 17021048, 17170093 and 3 more]; ARRB2 [PMID 20702571, 25191754]; BID [PMID 17170093, 22615136, 23482746]; CARM1 [PMID 20360387, 20702571]; CASP3 [PMID 17170093, 23482746]; CDK2 [PMID 17170093, 18850315]; CDKN1A [PMID 17170093, 18850315]; CDKN1B [PMID 17170093, 18850315]; CHRNA4 [PMID 11517245, 17170093]; CHRNB2 [PMID 11517245, 17170093]; CSF2 [PMID 2831029, 8888355, 10460758, 20570051]; CXCL8 [PMID 2831029, 8888355, 20570051, 29935159]; CYP17A1 [PMID 14522586, 17170093]; CYP2C9 [PMID 17170093, 21768169]; DISC1 [PMID 16293762, 20702571]; EDN1 [PMID 17170093, 21795739]; ESR1 [PMID 2831029, 8888355, 12676605, 20360387, 20570051, 20702571]; ESR2 [PMID 17170093, 19913605]; FOXO1 [PMID 17170093, 21768169]; G6PC1 [PMID 17170093, 21768169]; GH1 [PMID 15772906, 17170093]; GLP1R [PMID 20702571, 25191754].
CRH changes the state of GNRH1 [PMID 10566683, 17170093]; GRK2 [PMID 20702571, 25191754]; HNF4A [PMID 17170093, 21768169]; HRH2 [PMID 20702571]; HSD11B2 [PMID 2831029, 8888355, 20570051, 22273746]; HSD17B10 [PMID 17170093, 25526675]; HSD3B1 [PMID 2831029, 8888355, 20570051, 25526675]; IFNG [PMID 2831029, 8888355, 15663561, 20570051]; IGF1 [PMID 15809018, 17170093]; IGFBP1 [PMID 17170093, 20085912, 26604029]; IGFBP2 [PMID 15809018, 17170093]; IGFBP3 [PMID 15809018, 17170093]; IL10 [PMID 2831029, 8888355, 20570051, 29777833]; IL11 [PMID 17170093, 20074812]; IL12A [PMID 17170093, 20130130]; IL12B [PMID 17170093, 20130130]; IL2 [PMID 2831029, 8888355, 20570051, 29777833]; IL5 [PMID 2831029, 8888355, 15663561, 20570051]; IL6 [PMID 2831029, 8888355, 16134523, 16255036, 17000234, 17170093 and 2 more]; INHBA [PMID 17170093, 17636213, 20074812, 20702571]; KLK1 [PMID 2831029, 7473517, 8888355, 20570051]; LEP [PMID 16048798, 17170093]; MMP3 [PMID 16009159, 17170093]; MMP7 [PMID 16009159, 17170093]; NCOA1 [PMID 17170093, 21768169].
CRH changes the state of NR1I2 [PMID 14613717, 16054614, 17170093, 21291553]; NR1I3 [PMID 17170093, 21768169]; NR3C1 [PMID 2831029, 8888355, 11956172, 15362971, 15705660, 15761029 and 9 more]; ORM1 [PMID 8946472, 16901474, 17170093]; ORM2 [PMID 8946472, 17170093]; PCK1 [PMID 17170093, 21768169]; PDE4B [PMID 16293762, 20702571]; PGR [PMID 1544902, 4375319, 7414049, 14579009, 14667981, 15189034 and 9 more]; PRL [PMID 17170093, 20074812, 20702571, 26604029, 32004626]; PTK2 [PMID 12826277, 17170093, 20702571, 21933904, 23482746]; RAP1B [PMID 20702571, 21693435]; SERPINB1 [PMID 2831029, 8888355, 20570051, 25447644]; SHBG [PMID 17170093, 25349334]; TFF1 [PMID 20360387, 20702571]; TGFB1 [PMID 16403803, 17170093]; TNF [PMID 2831029, 8888355, 20570051, 29777833]; VEGFA [PMID 16888808, 17170093].
CRH controls expression of CYP11A1 [PMID 17170093]; HSD3B1 [PMID 17170093].
CRH controls production of 3',5'-cyclic AMP [PMID 20702571]; cortisol [PMID 2831029, 8888355, 20570051]; progesterone [PMID 17170093].
CRH has its expression controlled by NOG [PMID 27188386].
CRH has its state changed by ADCYAP1 [PMID 19926922, 20702571]; ADCYAP1R1 [PMID 19926922, 20702571]; ADIPOQ [PMID 19081562, 20702571]; AKR1C4 [PMID 20702571, 21570127]; BMP2 [PMID 20639315, 20702571, 23313114]; CGA [PMID 20702571, 20926582]; CGB3 [PMID 16085667, 18191855, 18832102, 19368227, 19541795, 20130263 and 12 more]; CGB5 [PMID 16085667, 18191855, 18832102, 19368227, 19541795, 20130263 and 12 more]; CGB8 [PMID 16085667, 18191855, 18832102, 19368227, 19541795, 20130263 and 12 more]; CX3CL1 [PMID 18292196, 20702571]; CYP11A1 [PMID 11502818, 15819722, 20702571]; F2 [PMID 20702571, 22207716]; F2R [PMID 20702571, 22207716]; F2RL3 [PMID 20702571, 22207716]; FGF9 [PMID 20702571, 22798350, 22872763]; FSHB [PMID 17099214, 17656051, 18325989, 18511507, 18535249, 19081562 and 13 more]; GNRH1 [PMID 19261682, 20702571]; GSTA1 [PMID 20702571, 23650189]; GSTA3 [PMID 18426392, 20702571, 23650189]; HSD3B1 [PMID 16054388, 20702571]; IGF1 [PMID 17656051, 19081562, 20702571, 21239528, 21315524, 21885231 and 3 more]; LEP [PMID 19849856, 20702571]; LEPR [PMID 19849856, 20702571]; LHB [PMID 16740971, 17154301, 19617652, 19926922, 20702571, 21220312 and 7 more]; NAMPT [PMID 20702571, 23315983].
CRH has its state changed by NOG [PMID 20639315, 20702571]; NR5A1 [PMID 20045459, 20702571]; PAEP [PMID 15852231, 20702571]; PAPPA [PMID 20130263, 20702571]; POMC [PMID 19489000, 20702571, 21332028]; PRL [PMID 12650681, 20702571]; RAD50 [PMID 20702571, 21520325]; SMAD2 [PMID 20702571]; SMAD3 [PMID 20702571]; TGFB1 [PMID 18511507, 20702571]; TNF [PMID 16891052, 19092986, 20702571]; VIP [PMID 19926922, 20702571].
CRH is affected by 2,2',4,4'-Tetrabromodiphenyl ether [PMID 28189027]; 2-(2-amino-3-methoxyphenyl)chromen-4-one [PMID 23538034, 26026912, 28189027]; Arsenic Trioxide [PMID 15761015]; Atropine [PMID 12906840]; SB 203580 [PMID 28189027]; aflatoxin B1 [PMID 26026912, 26968497, 27153756]; alpha-Zearalanol [PMID 23538034]; anthra[1,9-cd]pyrazol-6(2H)-one [PMID 28189027]; benzo[a]pyrene [PMID 22316170, 27901495]; beta-naphthoflavone [PMID 32858204]; bis(2-ethylhexyl) phthalate [PMID 31163220]; bisphenol A [PMID 22564983, 23545179, 24857958, 25784278, 26060449, 31601247]; chlorpromazine [PMID 16205782]; clozapine [PMID 16205782]; cobalt dichloride [PMID 11232018]; colforsin daropate hydrochloride [PMID 33144174]; copper(II) sulfate [PMID 19549813]; dorsomorphin [PMID 27188386]; finasteride [PMID 19458216]; fulvestrant [PMID 31601247]; haloperidol [PMID 16205782]; hemin [PMID 11232018]; hydrogen peroxide [PMID 26339600]; mesoporphyrin IX [PMID 11232018]; methylmercury chloride [PMID 34089799].
CRH is affected by perfluorooctane-1-sulfonic acid [PMID 33144174]; perfluorooctanoic acid [PMID 37738295]; pioglitazone [PMID 30031879]; progesterone [PMID 20702571]; promazine [PMID 16205782]; risperidone [PMID 16205782]; silicon dioxide [PMID 25895662]; terbutaline [PMID 17127497]; tetrodotoxin [PMID 12906840]; thioridazine [PMID 16205782]; valproic acid [PMID 23179753, 24383497, 25979313, 27188386]; vanadyl sulfate [PMID 16330358].
CRH is in a complex with CRHR1.